Relations of Homo sapiens MMADHC-DT in Comparative Toxicogenomics Database, through Pathway Commons

MMADHC-DT is affected by N-Nitrosopyrrolidine [PMID 32234424]; O-methyleugenol [PMID 32234424]; benzo[a]pyrene [PMID 32234424].